MNXR170014: reaction in the MetaNetX namespace

Reaction: reduced [NADPH--hemoprotein reductase] (MNXM1090405) + desmosterol (MNXM730572) + O2 (MNXM735438) = oxidized [NADPH--hemoprotein reductase] (MNXM1090406) + (24S)-25-epoxycholesterol (MNXM35607) + H2O (WATER)
Not balanced or not checked.
Compounds:
- reduced [NADPH--hemoprotein reductase] (MNXM1090405; rheaG:11964)
- desmosterol (MNXM730572; chebi:17737), C27H44O, charge 0, SMILES CC(C)=CCC[C@@H](C)[C@H]1CC[C@H]2[C@@H]3CC=C4C[C@@H](O)CC[C@]4(C)[C@H]3CC[C@]12C
- O2 (MNXM735438; chebi:15379), O2, charge 0, SMILES O=O
- oxidized [NADPH--hemoprotein reductase] (MNXM1090406; rheaG:11965)
- (24S)-25-epoxycholesterol (MNXM35607; chebi:41633), C27H44O2, charge 0, SMILES C[C@H](CC[C@@H]1OC1(C)C)[C@H]1CC[C@H]2[C@@H]3CC=C4C[C@@H](O)CC[C@]4(C)[C@H]3CC[C@]12C
- H2O (WATER; mnx:WATER), H2O, charge 0, SMILES [H]O[H]

The same reaction in each source database:
- Rhea 53232: desmosterol + reduced [NADPH--hemoprotein reductase] + O2 = (24S)-25-epoxycholesterol + oxidized [NADPH--hemoprotein reductase] + H2O + H(+)
